Doxacurium chloride (USAN/INN)
KEGG drug D00760
Also called: Nuromax (TN)

## Properties
Formula: C56H78N2O16. 2Cl
Exact mass: 1104.4728
Mol weight: 1106.12

## Efficacy
Neuromuscular blocking agent

## Pathways of the targets
Neuroactive ligand-receptor interaction (hsa04080)

## Class
Musculo-skeletal system agent
DG02029  Muscle relaxant
DG01696  Peripherally-acting muscle relaxant
DG03117  Nondepolarizing neuromuscular blocking agent
DG01742  Quaternary ammonium compound type muscle relaxant

## Classification
Anatomical Therapeutic Chemical (ATC) classification > M MUSCULO-SKELETAL SYSTEM > M03 MUSCLE RELAXANTS > M03A MUSCLE RELAXANTS, PERIPHERALLY ACTING AGENTS > M03AC Other quaternary ammonium compounds > M03AC07 Doxacurium chloride
Drug groups > Musculo-skeletal system agent > DG02029  Muscle relaxant > DG01696  Peripherally-acting muscle relaxant > DG03117  Nondepolarizing neuromuscular blocking agent
Drug groups > Musculo-skeletal system agent > DG01742  Quaternary ammonium compound type muscle relaxant
Target-based classification of drugs > Ion channels > Ligand-gated ion channels > Acetylcholine (nicotinic) > CHRN (neuronal type)

## Comment
ATC code: M03AC07

## Cross-references
CAS: 106819-53-8
PubChem: 7847825
ChEBI: 4707
LigandBox: D00760
